MNXR145326: beta-ketoacyl-[acyl-carrier-protein] synthase II

Reaction: CO2 (MNXM13) + O-(S-3-oxobutanoylpantetheine-4'-phosphoryl)-L-serine residue (MNXM727387) + a soluble [acyl-carrier protein] (MNXM740695) = H(+) (MNXM1) + an acetyl-[acp] (MNXM727675) + a malonyl-[acp] (MNXM731939)
Mass and charge balanced.
EC numbers: 2.3.1.179 (beta-ketoacyl-[acyl-carrier-protein] synthase II); 2.3.1.41 (beta-ketoacyl-[acyl-carrier-protein] synthase I)

The same reaction in each source database:
- MetaCyc 3-OXOACYL-ACP-SYNTH-BASE-RXN: an acetyl-[acp] + a malonyl-[acp] + H+ => a soluble [acyl-carrier protein] + an acetoacetyl-[acp] + CO2
